DUMP biosynthesis in Anaeromyxobacter sp. (strain Fw109-5)

Class: Pyrimidine metabolism

Sub-pathway: dUMP from dCTP (dUTP route)
Step 2 of 2: Deoxyuridine 5'-triphosphate nucleotidohydrolase, gene dut (Anae109_1147), UniProt A7H9F9, EC 3.6.1.23
  dUTP + H2O = dUMP + diphosphate + H(+) [RHEA:10248]
  Cofactors: Mg(2+)
  Function: This enzyme is involved in nucleotide metabolism: it produces dUMP, the immediate precursor of thymidine nucleotides and it decreases the intracellular concentration of dUTP so that uracil cannot be incorporated into DNA.
  Evidence for the pathway: by sequence model
